GDP-L-fucose biosynthesis via de novo pathway in Mus musculus (Mouse)

Class: Nucleotide-sugar biosynthesis

Sub-pathway: GDP-L-fucose from GDP-alpha-D-mannose
Step 1 of 2: GDP-mannose 4,6 dehydratase, gene Gmds, UniProt Q8K0C9, EC 4.2.1.47
  GDP-alpha-D-mannose => GDP-4-dehydro-alpha-D-rhamnose + H2O [RHEA:23820]
  Cofactors: NADP(+)
  Regulation: Inhibited by GDP-fucose.
  Evidence for the pathway: by similarity
Step 2 of 2: GDP-L-fucose synthase, gene Gfus, UniProt P23591, EC 1.1.1.271
  GDP-beta-L-fucose + NADP(+) = GDP-4-dehydro-alpha-D-rhamnose + NADPH + H(+) [RHEA:18885]
  Evidence for the pathway: by similarity
